SBML model, repository NawelZk/Large_scale_computational_modelling_of_the_M1_and_M2_synovial_macrophages_in_Rheumatoid_Arthritis: M2_model_export_upstream_phenotype_of_interest (part 2 of 2)

Created by CaSQ 1.3.0

- PI3K: level 1 if (sa2074 = 1 or csa228 = 1 or sa2078 = 1 or sa2223 = 1 or csa248 = 1 or csa251 = 1 or csa252 = 1 or csa250 = 1 or csa223 = 1 or sa2300 = 1 or csa265 = 1 or csa380 = 1 or sa3305 = 1 or csa457 = 1 or sa3795 = 1 or csa459 = 1 or sa3798 = 1) and sa2088 = 0; otherwise 0
   inputs: Syk_phosphorylated (activates), C5a/C5aR1_complex (activates), SHIP1 (inhibits), GAB2_phosphorylated (activates), HRAS (activates), CSF1R/CSF1_complex (activates), VegfR1/vegfb_complex (activates), VegfR1/Vegfa_complex (activates), VegfR2/vegfc/nrp2_complex (activates), TGFBR1/TGFBR2/TGFB1_complex (activates), Src (activates), GNB/GNG_complex (activates), GAS6/MERTK_complex (activates), PIK3AP1_phosphorylated (activates), CD40LG/ITGB1/ITGA1_complex (activates), PTK2 (activates), JAK1/TYK2_complex (activates), TRAF6_ubiquitinated (activates)
   PMID 29729098, PMID 27014261, PMID 29710512, PMID 20173116, PMID 11289110, PMID 31547193
   Reference hsa04620+5879 Reference hsa04666+6850 Reference hsa04666+9846 Reference hsa04666+3635 Reference hsa04151+3716 Reference hsa04151+3716
- AKT1_phosphorylated: level 1 if sa2022 = 1; otherwise 0
   inputs: PI3K (activates)
   Reference hsa04620+5290
- CASP9: level 1 if sa2113 = 1 and sa2024 = 0 and sa2010 = 0; otherwise 0
   inputs: AKT1_phosphorylated (inhibits), XIAP (inhibits), BAX (activates)
   Reference hsa04151+207 Reference hsa04210+331
- AKT1: level 1 if sa2024 = 1; otherwise 0
   inputs: AKT1_phosphorylated (activates)
- RAF1: level 1 if sa2024 = 1 or sa2085 = 1 or sa2223 = 1; otherwise 0
   inputs: AKT1_phosphorylated (activates), PRKCD (activates), HRAS (activates)
   PMID 1437148
   Reference hsa04151+207 Reference hsa04666+5580
- ERK1_phosphorylated_M2 macrophage:nucleus: level 1 if sa1985 = 1; otherwise 0
   inputs: ERK1_phosphorylated_M2 macrophage: cytoplasm (activates)
   PMID 30857244
- MSK1_phosphorylated: level 1 if sa1962 = 1; otherwise 0
   inputs: p38 MAP KINASE_phosphorylated_M2 macrophage:nucleus (activates)
   PMID 28593137
   Reference hsa04668+1432
- cFLIP: level 1 if csa220 = 1; otherwise 0
   inputs: RELA/NFKB1_complex_M2 macrophage:nucleus (activates)
   Reference hsa04064+8837
- C/EBPb_phosphorylated: level 1 if sa1962 = 1 or sa1969 = 1 or sa1985 = 1; otherwise 0
   inputs: p38 MAP KINASE_phosphorylated_M2 macrophage:nucleus (activates), CREB1_phosphorylated (activates), ERK1_phosphorylated_M2 macrophage: cytoplasm (activates)
   PMID 29146235
   Reference hsa04668+1432
- ASK1: level 1 if sa2145 = 1; otherwise 0
   inputs: DAXX (activates)
   PMID 10688666
   Reference hsa04210+1616
- Prkcd: level 1 if csa248 = 1 or csa268 = 1; otherwise 0
   inputs: CSF1R/CSF1_complex (activates), CSFR1R/IL34_complex (activates)
   PMID 22216091
- NFAT5_phosphorylated: level 1 if sa1985 = 1 or sa1973 = 1; otherwise 0
   inputs: ERK1_phosphorylated_M2 macrophage: cytoplasm (activates), p38 MAP KINASE_phosphorylated_M2 macrophage: cytoplasm (activates)
   PMID 26788461
- BCL3_rna: level 1 if csa220 = 1 and sa2043 = 1 and csa243 = 1; otherwise 0
   inputs: RELA/NFKB1_complex_M2 macrophage:nucleus (activates), C/EBPb_phosphorylated (activates), STAT3/STAT3_complex (activates)
   PMID 12673894
   Reference hsa04668+602
- Vegfc_M2 macrophage: extracellular space: level 1 if sa2435 = 1; otherwise 0
   inputs: Vegfc_M2 macrophage: secreted components (activates)
- CD32a: level 1 if csa243 = 1; otherwise 0
   inputs: STAT3/STAT3_complex (activates)
   PMID 12193690
- Syk_phosphorylated: level 1 if sa2076 = 1 or csa226 = 1 or csa227 = 1 or csa225 = 1; otherwise 0
   inputs: HCK (activates), immune complex/CD16a_complex (activates), immune complex/CD32a_complex (activates), immune complex/CD64_complex (activates)
   PMID 27014261, PMID 9050880
- GAB2_phosphorylated: level 1 if sa2076 = 1; otherwise 0
   inputs: HCK (activates)
   Reference hsa04666+3055
- PLCG2: level 1 if sa2074 = 1 or sa2022 = 1 or csa252 = 1 or csa251 = 1 or csa265 = 1; otherwise 0
   inputs: Syk_phosphorylated (activates), PI3K (activates), VegfR1/Vegfa_complex (activates), VegfR1/vegfb_complex (activates), GNB/GNG_complex (activates)
   PMID 11103941
   Reference hsa04666+6850 Reference hsa04666+5290 Reference hsa04062+2782
- DAG_simple_molecule: level 1 if sa2081 = 1 and sa2080 = 1; otherwise 0
   inputs: PIP2_simple_molecule (activates), PLCG2 (activates)
- PRKCD: level 1 if sa2082 = 1; otherwise 0
   inputs: DAG_simple_molecule (activates)
   Reference hsa04666+5580
- SHIP1: level 1 if csa229 = 1; otherwise 0
   inputs: immune complex/CD32b_complex (activates)
   Reference hsa04666+2213
- BCL2_M2 macrophage:mitochondrion membrane: level 1 if sa2005 = 1; otherwise 0
   inputs: Bcl2_rna (activates)
- BCL2_M2 macrophage:mitochondrion membrane_active: level 1 if sa2089 = 1 and sa2091 = 0 and sa2139 = 0 and csa232 = 0; otherwise 0
   inputs: BCL2_M2 macrophage:mitochondrion membrane (activates), BAD (inhibits), Bim (inhibits), RXRa/NUR77_complex (inhibits)
   Reference hsa04151+572 Reference hsa04151+6256 Reference hsa04210+10018
- CASP3: level 1 if sa2174 = 1 or sa2026 = 1; otherwise 0
   inputs: CASP8 (activates), CASP9 (activates)
   Reference hsa04620+841 Reference hsa04210+331
- CASP7: level 1 if sa2174 = 1 or sa2026 = 1; otherwise 0
   inputs: CASP8 (activates), CASP9 (activates)
   Reference hsa04620+841 Reference hsa04210+331
- CSF1_M2 macrophage: extracellular space: level 1 if sa2441 = 1; otherwise 0
   inputs: CSF1_M2 macrophage: secreted components (activates)
- BAX: level 1 if sa2090 = 0 and sa2129 = 0 and sa3809 = 0; otherwise 0
   inputs: BCL2_M2 macrophage:mitochondrion membrane_active (inhibits), BCL2L1 (inhibits), mcl1 (inhibits)
   Reference hsa04210+581
- apoptosis_M2_macrophage_phenotype: level 1 if (sa2174 = 1 or sa2094 = 1 or sa2096 = 1 or sa2127 = 1 or sa2139 = 1 or sa2439 = 1 or csa262 = 1 or csa232 = 1 or sa2090 = 1 or sa3809 = 1) and sa2129 = 0; otherwise 0
   inputs: CASP8 (activates), CASP3 (activates), CASP7 (activates), p53_phosphorylated_M2 macrophage: cytoplasm (activates), Bim (activates), FASL_M2 macrophage: secreted components (activates), NLRP3 INFLAMMASOME_complex (activates), RXRa/NUR77_complex (activates), BCL2_M2 macrophage:mitochondrion membrane_active (activates), mcl1 (activates), BCL2L1 (inhibits)
- proliferation/survival_M2_macrophage_phenotype: level 1 if (sa2010 = 1 or sa2036 = 1 or sa1962 = 1 or sa2129 = 1 or sa2126 = 1 or sa1969 = 1 or sa3184 = 1 or sa2039 = 1 or sa2056 = 1 or sa2435 = 1 or sa2441 = 1 or sa2442 = 1 or sa2443 = 1 or sa2444 = 1 or sa2304 = 1 or sa2238 = 1) and sa2151 = 0; otherwise 0
   inputs: XIAP (activates), ERK1_phosphorylated_M2 macrophage:nucleus (activates), p38 MAP KINASE_phosphorylated_M2 macrophage:nucleus (activates), BCL2L1 (activates), MDM2_phosphorylated (activates), CREB1_phosphorylated (activates), TGFB1_M2 macrophage: secreted components (activates), p15_rna (inhibits), cFLIP (activates), BCL3_rna (activates), Vegfc_M2 macrophage: secreted components (activates), CSF1_M2 macrophage: secreted components (activates), IL8_M2 macrophage: secreted components (activates), VEGFa_M2 macrophage: secreted components (activates), Vegfb_M2 macrophage: secreted components (activates), HBGEF (activates), cMyc_phosphorylated (activates)
- MDM2_phosphorylated: level 1 if sa2024 = 1; otherwise 0
   inputs: AKT1_phosphorylated (activates)
   Reference hsa04151+207
- p53_phosphorylated_M2 macrophage: cytoplasm: level 1 if sa2179 = 1 and sa2126 = 0; otherwise 0
   inputs: p53 (activates), MDM2_phosphorylated (inhibits)
   Reference hsa04010+7157 Reference hsa04115+4193
- BCL2L1: level 1 if sa2091 = 0 and sa2139 = 0; otherwise 0
   inputs: BAD (inhibits), Bim (inhibits)
   Reference hsa04151+598 Reference hsa04210+10018
- Mcl1_rna: level 1 if sa1969 = 1; otherwise 0
   inputs: CREB1_phosphorylated (activates)
- FOXO1: level 1 if sa2024 = 0; otherwise 0
   inputs: AKT1_phosphorylated (inhibits)
   Reference hsa04151+207
- Bim: level 1 if sa2135 = 1; otherwise 0
   inputs: FOXO1 (activates)
   Reference hsa04151+10018
- c-Myc_rna: level 1 if csa243 = 1 and csa235 = 0; otherwise 0
   inputs: STAT3/STAT3_complex (activates), RBL1/E2F4/DP1_complex (inhibits)
   Reference hsa04630+4609 Reference hsa04350+4609 Reference hsa04550+9314 Reference hsa04310+4609
- TGFB1_M2 macrophage: extracellular space: level 1 if sa3184 = 1; otherwise 0
   inputs: TGFB1_M2 macrophage: secreted components (activates)
- DAXX: level 1 if csa223 = 1 or csa263 = 1; otherwise 0
   inputs: TGFBR1/TGFBR2/TGFB1_complex (activates), FASL/FAS_complex (activates)
   Reference hsa04010+7046 Reference hsa04210+355
- SMAD2_phosphorylated: level 1 if csa233 = 1 and csa223 = 1 and sa3807 = 0; otherwise 0
   inputs: SMAD2/SARA_complex (activates), TGFBR1/TGFBR2/TGFB1_complex (activates), SMAD7 (inhibits)
   PMID 31416681
   Reference hsa04350+7046
- p15_rna: level 1 if sa2135 = 1; otherwise 0
   inputs: FOXO1 (activates)
   Reference hsa04350+1030
- IL10_M2 macrophage: extracellular space: level 1 if sa2437 = 1; otherwise 0
   inputs: IL10_M2 macrophage: secreted components (activates)
- STAT3: level 1 if sa3790 = 1 or csa459 = 1 or sa3788 = 1; otherwise 0
   inputs: JAK1 (activates), JAK1/TYK2_complex (activates), JAK2 (activates)
   PMID 27734410, PMID 16622035, PMID 22215012
   Reference hsa04630+6774
- IL23_M2 macrophage: extracellular space: level 1 if sa2436 = 1; otherwise 0
   inputs: IL23_M2 macrophage: secreted components (activates)
- klf4: level 1 if csa243 = 1; otherwise 0
   inputs: STAT3/STAT3_complex (activates)
   PMID 31221664
- CASP8: level 1 if sa2292 = 1; otherwise 0
   inputs: FADD (activates)
   Reference hsa04620+8772
- p53: level 1 if sa2238 = 1; otherwise 0
   inputs: cMyc_phosphorylated (activates)
   PMID 9858526
- Shc_phosphorylated: level 1 if csa223 = 1 or csa250 = 1 or sa2300 = 1 or sa3788 = 1 or csa459 = 1; otherwise 0
   inputs: TGFBR1/TGFBR2/TGFB1_complex (activates), VegfR2/vegfc/nrp2_complex (activates), Src (activates), JAK2 (activates), JAK1/TYK2_complex (activates)
   PMID 22420375, PMID 9405464, PMID 21536546
   Reference hsa04917+6464
- Grb2: level 1 if sa2218 = 1 or csa248 = 1 or csa268 = 1 or csa292 = 1; otherwise 0
   inputs: Shc_phosphorylated (activates), CSF1R/CSF1_complex (activates), CSFR1R/IL34_complex (activates), vegfc/vegfr3_complex (activates)
   PMID 22420375, PMID 22215012
   Reference hsa04010+2885
- SOS1: level 1 if sa2220 = 1; otherwise 0
   inputs: Grb2 (activates)
   PMID 22420375
- HRAS: level 1 if sa2222 = 1 or csa249 = 1 or csa380 = 1; otherwise 0
   inputs: SOS1 (activates), EFNB1/EPHB1_complex (activates), GAS6/MERTK_complex (activates)
   PMID 26617336, PMID 18797510, PMID 33562150
- IL4: level 1 if csa243 = 1 and csa256 = 1; otherwise 0
   inputs: STAT3/STAT3_complex (activates), STAT6/STAT6_complex (activates)
   PMID 31481496
   Reference hsa04658+3565
- cMyc: level 1 if sa2142 = 1; otherwise 0
   inputs: c-Myc_rna (activates)
- cMyc_phosphorylated: level 1 if sa2236 = 1 and sa1985 = 1; otherwise 0
   inputs: cMyc (activates), ERK1_phosphorylated_M2 macrophage: cytoplasm (activates)
   PMID 29679908
- VEGFa_M2 macrophage: extracellular space: level 1 if sa2443 = 1; otherwise 0
   inputs: VEGFa_M2 macrophage: secreted components (activates)
- Vegfb_M2 macrophage: extracellular space: level 1 if sa2444 = 1; otherwise 0
   inputs: Vegfb_M2 macrophage: secreted components (activates)
- Vegfa_rna: level 1 if sa2047 = 1 and csa220 = 1 and sa2043 = 1 and csa243 = 1; otherwise 0
   inputs: NFAT5_phosphorylated (activates), RELA/NFKB1_complex_M2 macrophage:nucleus (activates), C/EBPb_phosphorylated (activates), STAT3/STAT3_complex (activates)
   PMID 27520842, PMID 16007214
   Reference hsa04668+7424
- IL4R: level 1 if csa256 = 1; otherwise 0
   inputs: STAT6/STAT6_complex (activates)
   Reference hsa04658+3566
- STAT6: level 1 if sa3790 = 1 or csa459 = 1; otherwise 0
   inputs: JAK1 (activates), JAK1/TYK2_complex (activates)
   PMID 7721895
- TAK1_phosphorylated: level 1 if csa223 = 1; otherwise 0
   inputs: TGFBR1/TGFBR2/TGFB1_complex (activates)
   PMID 22641218
- NLRP3: level 1 if csa220 = 1; otherwise 0
   inputs: RELA/NFKB1_complex_M2 macrophage:nucleus (activates)
   PMID 31036962
- FAS: level 1 if sa3808 = 1; otherwise 0
   inputs: p53_phosphorylated_M2 macrophage:nucleus (activates)
   Reference hsa04668+355
- FADD: level 1 if csa263 = 1; otherwise 0
   inputs: FASL/FAS_complex (activates)
   Reference hsa04210+355
- IL8_M2 macrophage: extracellular space: level 1 if sa2442 = 1; otherwise 0
   inputs: IL8_M2 macrophage: secreted components (activates)
- GNAI3: level 1 if (csa264 = 1 or csa274 = 1) and csa266 = 1; otherwise 0
   inputs: GNB/GNG/GNAI3_complex (activates), CXCR1/IL8_complex (activates), CCL21/CCR7_complex (activates)
   Reference hsa04062+1230
- Src: level 1 if sa2299 = 1; otherwise 0
   inputs: GNAI3 (activates)
- Vegfc_M2 macrophage: secreted components: level 1 if csa220 = 1 and sa2043 = 1 and sa2047 = 1 and csa243 = 1 and sa1969 = 1; otherwise 0
   inputs: RELA/NFKB1_complex_M2 macrophage:nucleus (activates), C/EBPb_phosphorylated (activates), NFAT5_phosphorylated (activates), STAT3/STAT3_complex (activates), CREB1_phosphorylated (activates)
   PMID 27520842, PMID 16007214
   Reference hsa04668+7424
- IL23_M2 macrophage: secreted components: level 1 if csa220 = 1; otherwise 0
   inputs: RELA/NFKB1_complex_M2 macrophage:nucleus (activates)
   PMID 21515794
- IL10_M2 macrophage: secreted components: level 1 if csa243 = 1 and sa2166 = 1 and sa2043 = 1 and sa2135 = 1; otherwise 0
   inputs: STAT3/STAT3_complex (activates), klf4 (activates), C/EBPb_phosphorylated (activates), FOXO1 (activates)
   PMID 25187566, PMID 27413250, PMID 29146235, PMID 25420919
- FASL_M2 macrophage: secreted components: level 1 if sa2135 = 1; otherwise 0
   inputs: FOXO1 (activates)
- CSF1_M2 macrophage: secreted components: level 1 if csa220 = 1 and sa2043 = 1; otherwise 0
   inputs: RELA/NFKB1_complex_M2 macrophage:nucleus (activates), C/EBPb_phosphorylated (activates)
   Reference hsa04668+1435
- IL8_M2 macrophage: secreted components: level 1 if csa220 = 1; otherwise 0
   inputs: RELA/NFKB1_complex_M2 macrophage:nucleus (activates)
   Reference hsa04064+3576 Reference hsa04620+3576 Reference hsa04620+3663
- VEGFa_M2 macrophage: secreted components: level 1 if sa2248 = 1; otherwise 0
   inputs: Vegfa_rna (activates)
- Vegfb_M2 macrophage: secreted components: level 1 if sa2047 = 1 and csa220 = 1 and sa1969 = 1 and sa2043 = 1 and csa243 = 1; otherwise 0
   inputs: NFAT5_phosphorylated (activates), RELA/NFKB1_complex_M2 macrophage:nucleus (activates), CREB1_phosphorylated (activates), C/EBPb_phosphorylated (activates), STAT3/STAT3_complex (activates)
   PMID 27520842, PMID 16007214
- IKK2_phosphorylated: level 1 if sa2573 = 1; otherwise 0
   inputs: PRKCQ (activates)
   PMID 10648602
- PRKCQ: level 1 if sa2574 = 1; otherwise 0
   inputs: SH2D1A (activates)
   PMID 20668219
- PTPN6: level 1 if csa395 = 1; otherwise 0
   inputs: HLA-B/LILRB1_complex (activates)
   Reference hsa04662+10288
- SYK: level 1 if sa3301 = 0; otherwise 0
   inputs: PTPN6 (inhibits)
   Reference hsa04662+6850
- PIK3AP1_phosphorylated: level 1 if sa3303 = 1; otherwise 0
   inputs: SYK (activates)
   Reference hsa04662+118788
- JAK2: level 1 if csa381 = 1 or csa274 = 1; otherwise 0
   inputs: PRL/PRLR_complex (activates), CCL21/CCR7_complex (activates)
   Reference hsa04917+3717
- JAK1: level 1 if csa308 = 1 or csa311 = 1; otherwise 0
   inputs: LIFR/IL6ST/CTF1_complex (activates), IL11Ra/IL6ST/IL11_complex (activates)
   Reference hsa04630+3977
- PTK2: level 1 if csa296 = 1; otherwise 0
   inputs: ITGB1/ITGA1/col4a_complex (activates)
   Reference hsa04151+5747
- TRAF3IP2_phosphorylated: level 1 if csa317 = 1; otherwise 0
   inputs: IL17Ra/IL17Rc/IL17F_complex (activates)
   Reference hsa04657+23765
- TRAF6_ubiquitinated: level 1 if sa3796 = 1 and sa3810 = 0; otherwise 0
   inputs: TRAF3IP2_phosphorylated (activates), CYLD (inhibits)
   PMID 29950522, PMID 18634786
   Reference hsa04657+10758
- FASL_M2 macrophage: extracellular space: level 1 if sa2439 = 1; otherwise 0
   inputs: FASL_M2 macrophage: secreted components (activates)
- p53_phosphorylated_M2 macrophage:nucleus: level 1 if sa2127 = 1; otherwise 0
   inputs: p53_phosphorylated_M2 macrophage: cytoplasm (activates)
- mcl1: level 1 if sa2132 = 1; otherwise 0
   inputs: Mcl1_rna (activates)